Organism: Bacillus mycoides (strain KBAB4) (Bacillus weihenstephanensis)

Sub-pathway: D-glyceraldehyde 3-phosphate and glycerone phosphate from D-glucose
Step 2 of 4: Glucose-6-phosphate isomerase, gene pgi (BcerKBAB4_4720), UniProt A9VMW5, EC 5.3.1.9
  alpha-D-glucose 6-phosphate = beta-D-fructose 6-phosphate [RHEA:11816]
  Location: Cytoplasm
  Evidence for the pathway: by sequence model
Step 3 of 4: ATP-dependent 6-phosphofructokinase, gene pfkA (BcerKBAB4_4429), UniProt A9VJR1, EC 2.7.1.11
  beta-D-fructose 6-phosphate + ATP = beta-D-fructose 1,6-bisphosphate + ADP + H(+) [RHEA:16109]
  Cofactors: Mg(2+)
  Regulation: Allosterically activated by ADP and other diphosphonucleosides, and allosterically inhibited by phosphoenolpyruvate.
  Location: Cytoplasm
  Evidence for the pathway: by sequence model

Sub-pathway: D-glyceraldehyde 3-phosphate from glycerone phosphate
Step 1 of 1: Triosephosphate isomerase, gene tpiA (BcerKBAB4_4929), UniProt A9VQ50, EC 5.3.1.1
  D-glyceraldehyde 3-phosphate = dihydroxyacetone phosphate [RHEA:18585]
  Location: Cytoplasm
  Evidence for the pathway: by sequence model

Sub-pathway: pyruvate from D-glyceraldehyde 3-phosphate
Step 2 of 5: Phosphoglycerate kinase, gene pgk (BcerKBAB4_4930), UniProt A9VQ51, EC 2.7.2.3
  (2R)-3-phosphoglycerate + ATP = (2R)-3-phospho-glyceroyl phosphate + ADP [RHEA:14801]
  Location: Cytoplasm
  Evidence for the pathway: by sequence model
Step 3 of 5: 2,3-bisphosphoglycerate-dependent phosphoglycerate mutase, gene gpmA (BcerKBAB4_2293), UniProt A9VFW9, EC 5.4.2.11
  (2R)-2-phosphoglycerate = (2R)-3-phosphoglycerate [RHEA:15901]
  Function: Catalyzes the interconversion of 2-phosphoglycerate and 3-phosphoglycerate.
  Evidence for the pathway: by sequence model
Step 4 of 5: Enolase, gene eno (BcerKBAB4_4927), UniProt A9VQ48, EC 4.2.1.11
  (2R)-2-phosphoglycerate = phosphoenolpyruvate + H2O [RHEA:10164]
  Cofactors: Mg(2+)
  Location: Cytoplasm. Secreted. Cell surface
  Evidence for the pathway: by sequence model

Pathway: glycolysis (carbohydrate degradation) in Bacillus mycoides (strain KBAB4) (Bacillus weihenstephanensis).
